# Ddes_1411/Ddes_2092 regulon

Organism: Desulfovibrio desulfuricans subsp. desulfuricans str. ATCC 27774
Source: RegPrecise 3
Regulator type: Transcription factor
Size: 8 genes in 6 operons
Method: comparative genomics reconstruction; positions are relative to the first gene's start codon

Regulated operons:
- Ddes_1413. Sites: TTGTTGTTGGTGCAACAT at -227 (score 5.7); ATGTTGCATGGGCAACAA at -101 (score 6). Genes: Ddes_1413: hypothetical protein.
- Ddes_2093-Ddes_2094-Ddes_2095. Site: ATGTTGCATACGGAACAC at -129 (score 5.7). Genes: Ddes_2093: hypothetical protein; Ddes_2094: sodium/dicarboxylate or sulfate cotransporter; Ddes_2095: hypothetical protein.
- Ddes_1412. Site: TTGTTGCAATGACAACAT at -128 (score 5.7). Genes: Ddes_1412: hypothetical protein.
- Ddes_1411/Ddes_2092. Site: GTGTTCCGTATGCAACAT at -97 (score 5.4). Genes: Ddes_1411/Ddes_2092 (Ddes_2092): transcriptional regulator, Crp/Fnr family.
- Ddes_1414. Site: ATGTTGCACCAACAACAA at -125 (score 5.7). Genes: Ddes_1414: major facilitator superfamily MFS_1.
- Ddes_1411/Ddes_2092. Sites: ATGTTGTCATTGCAACAA at -189 (score 5.6); ATGTTGCAACAGCATGAA at -39 (score 4.7). Genes: Ddes_1411/Ddes_2092 (Ddes_1411): transcriptional regulator, Crp/Fnr family.

Regulator family: CRP
Regulator locus tag: Ddes_2092, Ddes_1411
Regulog: Ddes_1411/Ddes_2092 - Desulfovibrionales
